Relations of Homo sapiens OR6J1 in Comparative Toxicogenomics Database, through Pathway Commons

OR6J1 is affected by Resveratrol [PMID 23557933]; sodium arsenite [PMID 21457566].